Curated chemical-gene interactions, Comparative Toxicogenomics Database
Organism: Homo sapiens

Effects on cell and tissue processes:
- [TNFSF8 protein binds to the compound] which results in increased positive regulation of cell death, in Reed-Sternberg Cells, Cell Line, Tumor (PMID 10515679)

Compound: Pseudomonas aeruginosa Exotoxin A (MeSH D000097668)
